Organism: Homo sapiens
EC: 2.7.11.1
Location: Nucleus; Cytoplasm
General function: Involved in protein serine/threonine kinase activity
Specific function: Negative regulator of MAP3K1/2 signaling. Converts MAP3K2 from its phosphorylated form to its nonphosphorylated form and inhibits autophosphorylation of MAP3K2
Domains: Pkinase (PF00069), Pkinase_C (PF00433)

Associated metabolites
Calcium; Magnesium; Adenosine triphosphate; ADP

Gene Ontology
Function: protein kinase activity; protein serine/threonine kinase activity; catalytic activity; binding; transferase activity; transferase activity, transferring phosphorus-containing groups; kinase activity; nucleoside binding; purine nucleoside binding; adenyl nucleotide binding; adenyl ribonucleotide binding; atp binding
Process: protein amino acid phosphorylation; phosphorylation; phosphate metabolic process; phosphorus metabolic process; cellular metabolic process; metabolic process

References
PMID 14574404, PMID 15489334, PMID 18187866, PMID 17344846, PMID 17906693, PMID 7761441, PMID 12493777, PMID 15067004, PMID 15197186, PMID 16884686, PMID 19377461, PMID 14661952

Protein: Serine/threonine-protein kinase 38 (gene STK38, UniProt Q15208, HMDBP01183, locus 6p21); also called NDR1 protein kinase, Nuclear Dbf2-related kinase 1